ALG12 (Homo sapiens): relations recorded in KEGG
Pathway Commons derived these pairs by rule from the database's reactions. Any PMIDs belong to those reactions, and may not test the pair.

ALG12 catalyses a step that follows the step catalysed by PIGB; PIGV.
ALG12 catalyses a step that precedes the step catalysed by PIGB; PIGV.